Biotin biosynthesis in Clostridium perfringens (strain 13 / Type A)

Class: Cofactor biosynthesis

Sub-pathway: biotin from 7,8-diaminononanoate
Step 1 of 2: ATP-dependent dethiobiotin synthetase BioD, gene bioD (CPE1543), UniProt Q8XK60, EC 6.3.3.3
  (7R,8S)-7,8-diammoniononanoate + CO2 + ATP = (4R,5S)-dethiobiotin + ADP + phosphate + 3 H(+) [RHEA:15805]
  Cofactors: Mg(2+)
  Location: Cytoplasm
  Evidence for the pathway: by sequence model
Step 2 of 2: Biotin synthase, gene bioB (CPE1544), UniProt Q8XK59, EC 2.8.1.6
  (4R,5S)-dethiobiotin + (sulfur carrier)-SH + 2 reduced [2Fe-2S]-[ferredoxin] + 2 S-adenosyl-L-methionine = (sulfur carrier)-H + biotin + 2 5'-deoxyadenosine + 2 L-methionine + 2 oxidized [2Fe-2S]-[ferredoxin] [RHEA:22060]
  Cofactors: [4Fe-4S] cluster, [2Fe-2S] cluster
  Evidence for the pathway: by sequence model
